Organism: Homo sapiens
Source: UniProt tissue, tissue

Members (61):
ACAN, ACP3, AQP12A, B3GNT6, BPI, CIBAR2, CLEC3A, CLSTN2, CNNM1, CST6, DERL3, GFRAL, HLA-DQA2, HLA-DQB2, KATNAL1, KLKP1, KLRC1, KRT32, KRTAP10-1, KRTAP10-10, KRTAP10-11, KRTAP10-12, KRTAP10-2, KRTAP10-3, KRTAP10-4, KRTAP10-5, KRTAP10-6, KRTAP10-7, KRTAP10-8, KRTAP10-9, KRTAP12-1, KRTAP12-2, KRTAP12-3, KRTAP12-4, KRTAP5-11, KRTAP5-2, KRTAP5-3, KRTAP5-4, KRTAP5-5, KRTAP5-8, KRTAP5-9, LENEP, MEIOB, MIXL1, MYLK3, NDN, NRG2, PAK3, PARPBP, PLA2G2E
RHCE, RHD, RNASE9, RNF11, RS1, SLC26A8, SP7, TCL1A, TENT5D, TMLHE, VCAN

Category: Restricted